Pathway figure: Bypassing the Pentose Phosphate Pathway: Towards Modular Utilization of Xylose
Paper: Bypassing the Pentose Phosphate Pathway: Towards Modular Utilization of Xylose. Kulika Chomvong, et al. PLoS One. 2016;11(6):e0158111. PMC4918971, Fig 1
Candidate Homo sapiens genes, from OCR of the figure and alias matching: ADH1A, KHK

Caption: The system consists of two exogenous components, XI and KHK, which convert d-xylose to d-xylulose and X1P, respectively. X1P is then metabolized by S. cerevisiae endogenous enzymes—FBA1, GRE2 and/or ADH1—producing glycolaldehyde and DHAP as intermediates and EG and ethanol as final products. XKS1 deletion allows the metabolic flux to be directed to the synthetic pathway via X1P by eliminating a possible route of xylulose utilization via X5P through the PPP. Abbreviations in the figure are: PPP, pentose phosphate pathway; XI, xylose isomerase; KHK, ketohexokinase; FBA1, fructose 1,6-bisphosphate aldolase; GRE2, 3-methylbutanal reductase; ADH1, alcohol dehydrogenase; XKS1, xylulokinase; GRE3, aldose reductase; EG, ethylene glycol; Xylulose-1P, xylulose 1-phosphate; Xylulose-5P/X5P, xylulose 5-phosphate; DHAP, dihydroxyacetone phosphate; GADP, glyceraldehyde 3-phosphate; S7P, sedoheptulose 7-phosphate; F6P, fructose 6-phosphate; E4P, erythrose 4-phosphate.
